Pathway figure: Displayed is the signaling pathway associated with insulin-mediated activation of endothelial nitric oxide synthase (eNOS)
Paper: Endothelial dysfunction in diabetes mellitus: Molecular mechanisms and clinical implications. Corey E. Tabit, et al. Rev Endocr Metab Disord. ;11(1):61-74. PMC2882637, F1

Caption: Displayed is the signaling pathway associated with insulin-mediated activation of endothelial nitric oxide synthase (eNOS). Binding of insulin to the insulin receptor leads to the phosphorylation of the insulin receptor substrate (IRS) and activation of phosphoinositide-3 kinase (PI3K) and Akt. Akt, in turn, phosphorylates eNOS. In the setting of diabetes mellitus activation of PKCβ leads to the activation of NFκB, blocks insulin signaling and reduces synthesis of nitric oxide (NO)
